A biochemical reaction

Equation:
Amorpha-4,11-diene + 3 Oxygen + 3 [Reduced NADPH---hemoprotein reductase] <=> Artemisinate + 3 [Oxidized NADPH---hemoprotein reductase] + 4 H2O

Compounds:
* H2O (C00001, H2O)
* Oxygen (C00007, O2)
* [Reduced NADPH---hemoprotein reductase] (C03024)
* [Oxidized NADPH---hemoprotein reductase] (C03161)
* Amorpha-4,11-diene (C16028, C15H24)
* Artemisinate (C20309)

Substrate-product pairs:
* Amorpha-4,11-diene / Artemisinate (RC02089)

Name of this reaction: amorpha-4,11-diene,[reduced NADPH---hemoprotein reductase]:oxygen oxidoreductase (12-hydroxylating)
KEGG reaction R10026

Enzymes:
* amorpha-4,11-diene 12-monooxygenase (EC 1.14.14.114)
* Transferred to 1.14.14.114 (EC 1.14.13.158)

Comment:
* three-step reaction (see R10023+R10024+R10025)

Cross-references:
* RHEA: 33002
